# (2E,6E)-farnesyl diphosphate synthase (FPS1, UniProt Q09152)

Organism: Arabidopsis thaliana
EC: 2.5.1.10

## Function
(2E,6E)-farnesyl diphosphate synthase is an enzyme found in the cytosol, chloroplast, and mitochondria that catalyzes a reaction in both the epoxysqualene biosynthesis and farnesene biosynthesis pathways whereby geranyl diphosphate is converted into farnesyl diphosphate. In Arabidopsis thaliana, there appears to be several different enzymes could catalyze this reaction, each encoded by differentially expressed genes.

## Reactions catalysed
Geranyl-PP + Isopentenyl pyrophosphate => Farnesyl pyrophosphate + Pyrophosphate